# Chrna2
Organism: Mus musculus
Protein name: Neuronal acetylcholine receptor subunit alpha-2

Ligands in cell-cell communication lists:
- Slurp1 (Secreted Ly-6/uPAR-related protein 1): listed by CellChatDB v2, OmniPath ligrecextra; SLURP signalling; secreted signaling; KEGG: mmu04080
- Slurp2 (Secreted Ly-6/uPAR domain-containing protein 2): listed by CellChatDB v2, OmniPath ligrecextra; SLURP signalling; secreted signaling; KEGG: mmu04080
- Acetylcholine: listed by MEBOCOST; metabolite receptor; PMID 29785025
- Ach (made or released through Chat+Slc18a3): listed by NeuronChatDB; Neurotransmitter